methylethyl ketone
Mus musculus, Comparative Toxicogenomics Database, MeSH C005222

Interactions in context:
- methylethyl ketone promotes the reaction [2-dichlorobenzene results in increased activity of GLUD1 protein] (PMID 2554539)

Effects on cell and tissue processes:
- [N-Methyl-3,4-methylenedioxyamphetamine affects methyl ethyl ketone metabolic process] which results in increased secretion of methylethyl ketone, in Hepatocytes, Cells, Cultured (PMID 30255327)
